Pathway: lipopolysaccharide biosynthesis
Organism: Pseudomonas entomophila (strain DSM 28517 / CCUG 61470 / CECT 7985 / L48)

Class: Bacterial outer membrane biogenesis

Member: 2-dehydro-3-deoxyphosphooctonate aldolase, gene kdsA (PSEEN4201), UniProt Q1I645, EC 2.5.1.55
  D-arabinose 5-phosphate + phosphoenolpyruvate + H2O = 3-deoxy-alpha-D-manno-2-octulosonate-8-phosphate + phosphate [RHEA:14053]
  Location: Cytoplasm
  Evidence for the pathway: by sequence model
Member: 3-deoxy-manno-octulosonate cytidylyltransferase, gene kdsB (PSEEN1605), UniProt Q1ICZ9, EC 2.7.7.38
  3-deoxy-alpha-D-manno-oct-2-ulosonate + CTP = CMP-3-deoxy-beta-D-manno-octulosonate + diphosphate [RHEA:23448]
  Location: Cytoplasm
  Evidence for the pathway: by sequence model
